A KEGG ortholog group

The ortholog described above: Bacillus phage SAM-dependent methyltransferase
KEGG ortholog K27929
